MNXR198049: (Kdo)2-lipid IVA (2-8) 3-deoxy-D-manno-octulosonic acid transferase

Reaction: CMP + 3 H(+) + alpha-Kdo-(2->8)-alpha-Kdo-(2->4)-alpha-Kdo-(2->6)-lipid IVA (E. coli) = alpha-Kdo-(2->4)-alpha-Kdo-(2->6)-lipid IVA (E. coli) + CMP-3-deoxy-alpha-D-manno-octulosonic acid
Mass and charge balanced.
Compounds:
- CMP (MNXM1103302; chebi:60377), C9H12N3O8P, charge -2, SMILES NC1=NC(=O)N([C@@H]2O[C@H](COP(=O)([O-])[O-])[C@@H](O)[C@H]2O)C=C1
- H(+) (MNXM1; mnx:PROTON), H, charge 1, SMILES [H+]
- alpha-Kdo-(2->8)-alpha-Kdo-(2->4)-alpha-Kdo-(2->6)-lipid IVA (E. coli) (MNXM4884; chebi:86234), C92H159N2O44P2, charge -7, SMILES CCCCCCCCCCC[C@@H](O)CC(=O)N[C@H]1[C@H](OC[C@H]2O[C@H](OP(=O)([O-])[O-])[C@H](NC(=O)C[C@H](O)CCCCCCCCCCC)[C@@H](OC(=O)C[C@H](O)CCCCCCCCCCC)[C@@H]2O)O[C@H](CO[C@]2(C(=O)[O-])C[C@@H](O[C@]3(C(=O)[O-])C[C@@H](O)[C@@H](O)[C@@H]([C@H](O)CO[C@]4(C(=O)[O-])C[C@@H](O)[C@@H](O)[C@@H]([C@H](O)CO)O4)O3)[C@@H](O)[C@@H]([C@H](O)CO)O2)[C@@H](OP(=O)([O-])[O-])[C@@H]1OC(=O)C[C@H](O)CCCCCCCCCCC
- alpha-Kdo-(2->4)-alpha-Kdo-(2->6)-lipid IVA (E. coli) (MNXM1104740; chebi:60365), C84H148N2O37P2, charge -6, SMILES CCCCCCCCCCC[C@@H](O)CC(=O)N[C@H]1[C@H](OC[C@H]2O[C@H](OP(=O)([O-])[O-])[C@H](NC(=O)C[C@H](O)CCCCCCCCCCC)[C@@H](OC(=O)C[C@H](O)CCCCCCCCCCC)[C@@H]2O)O[C@H](CO[C@]2(C(=O)[O-])C[C@@H](O[C@]3(C(=O)[O-])C[C@@H](O)[C@@H](O)[C@@H]([C@H](O)CO)O3)[C@@H](O)[C@@H]([C@H](O)CO)O2)[C@@H](OP(=O)([O-])[O-])[C@@H]1OC(=O)C[C@H](O)CCCCCCCCCCC
- CMP-3-deoxy-alpha-D-manno-octulosonic acid (MNXM1364524; chebi:18014), C17H26N3O15P, charge 0, SMILES NC1=NC(=O)N([C@@H]2O[C@H](COP(=O)(O)O[C@]3(C(=O)O)C[C@@H](O)[C@@H](O)[C@@H]([C@H](O)CO)O3)[C@@H](O)[C@H]2O)C=C1
EC numbers: 2.4.99.14 ((Kdo)2-lipid IVA (2-8) 3-deoxy-D-manno-octulosonic acid transferase)

The same reaction in each source database:
- MetaCyc RXN-11323: CMP-3-deoxy-beta-D-manno-octulosonate + alpha-Kdo-(2->4)-alpha-Kdo-(2->6)-lipid IVA (E. coli) => alpha-Kdo-(2->8)-alpha-Kdo-(2->4)-alpha-Kdo-(2->6)-lipid IVA + CMP + H+
